Compound: 11-Deoxytetrodotoxin
KEGG compound C20026

## Properties
Formula: C11H17N3O7
Exact mass: 303.1067
Mol weight: 303.2686

## Classification
Natural toxins > Marine biotoxins > Others > Tetrodotoxins

## Cross-references
CAS: 113564-23-1
PubChem: 135626492
ChEBI: 196242
